Guidelines for biomarker discovery in endometrium: correcting for menstrual cycle bias reveals new genes associated with uterine disorders
Guidelines for biomarker discovery in endometrium: correcting for menstrual cycle bias reveals new genes associated with uterine disorders. Almudena Devesa-Peiro, et al. Mol Hum Reprod. 2021 Apr;27(4):gaab011. PMC8063681, F6

Functional roles of the newly discovered potential biomarkers of endometriosis and recurrent implantation failure (A) and recurrent implantation failure (RIF) (B). Functions associated with the new biomarkers of endometriosis (A) (eutopic: n = 544, ectopic: n = 158) and RIF (n = 27) (B) are shown in the endometrial cellular context together with references supporting the role of each function in the pathophysiology of the corresponding disorder. The number of biomarkers of eutopic (A, purple boxes) and ectopic (A, green boxes) endometriosis and RIF (B, pink boxes) annotated to each function are represented. New potential biomarkers belonging to each represented function are fully listed in . Functional annotations were performed for each new biomarker using Kyoto Encyclopedia of Genes and Genomes (KEGG) Pathways () and Gene Ontology (GO) () databases. For GO annotation, the three ontologies were used (biological processes, molecular functions, cellular components), only experimental-evidenced GO-gene associations were included, a propagated GO version was used for considering the whole GO-tree structure, and annotated GO terms were filtered by those having more than five and less than 500 associated genes. Obtained GO and KEGG annotated terms were then grouped in broader functional categories, which are represented in this figure. Keywords used in PubMed to search for functions altered in endometriosis and RIF patients included ‘endometriosis’, ‘RIF’, ‘recurrent implantation failure’, ‘function’, ‘pathway’, ‘gene ontology’ and ‘KEGG’. References: a—(); b—(); c—(); d—(); e—(); f—(); g—(); h—(); I—(); j—(); k—(); l—(); m—(); n—(); o—(); p—(); q—(); r—(von Adamek et al., 2005); s—().
